Proximal tubule transport (SBML model, repository wikipathways/sr24-curation)

This pathway provides an overview of all active transport that occurs in the proximal tubule of the nephron in the kidneys. The proximal tubule plays roles in regulating the pH of the filtrate, secreting organic waste, and reabsorption of NaCl, a large variety of solutes, and amino acids from the filtrate back into the circulation. The apical side indicates the proximal tubule which contains the filtrate after passing through Bowman's capsule, which later becomes the urine after passing through the complete nephron, from which solutes are reabsorbed (taken back into the body) and into which waste is secreted. Impaired ability of reabsorption by the proximal tubule can lead to Fanconi syndrome.
[ARROW:f1732] Curved connections are not supported. [ARROW:ced15] Curved connections are not supported. [ARROW:cbf54] Curved connections are not supported. [ARROW:d15fa] Curved connections are not supported. [UnknownPositiveInfluenceReaction:d355d] Reacion was marked as reversible but it cannot be reversible [UnknownPositiveInfluenceReaction:d796d] Reacion was marked as reversible but it cannot be reversible [UnknownPositiveInfluenceReaction:daacd] Reacion was marked as reversible but it cannot be reversible [UnknownPositiveInfluenceReaction:a1e1e] Reacion was marked as reversible but it cannot be reversible [Complex:c9ccc] Empty element is invalid [Complex:cf4c2] Empty element is invalid [Complex:d1a13] Empty element is invalid [Complex:ed9e2] Empty element is invalid [BiopaxReference:cdc] Publication type is not supported.

Compartments: Amino acid transport (size 1); default (size 1)

Species
- Cl- [default]: symbol species_0; initial 0; CHEBI:17996
- Amino acids [default]: symbol species_1; initial 0; CHEBI:33709
- Lactate [Amino acid transport]: symbol species_2; initial 0; CHEBI:24996
- Na+ [Amino acid transport]: symbol species_3; initial 0; CHEBI:29101
- Na+ [default]: symbol species_4; initial 0; CHEBI:29101
- α-ketoglutarate [Amino acid transport]: symbol species_5; initial 0; CHEBI:16810
- ATP1A1: symbol species_6; in default; initial 0; Ensembl ENSG00000163399
- ATP1B1: symbol species_7; in default; initial 0; Ensembl ENSG00000143153
- oxalate(2−) [default]: symbol species_8; initial 0; CHEBI:30623
- c6efc: symbol species_9; in Amino acid transport; initial 0
- I- [Amino acid transport]: symbol species_10; initial 0; CHEBI:16382
- ATP6V0D2: symbol species_11; in default; initial 0; Ensembl ENSG00000147614
- Glucose [default]: symbol species_12; initial 0; CHEBI:17234
- H2O [default]: symbol species_13; initial 0; CHEBI:15377
- organic cation [Amino acid transport]: symbol species_14; initial 0; CHEBI:25697
- H2O [Amino acid transport]: symbol species_15; initial 0; CHEBI:15377
- SLC2A2: symbol species_16; in Amino acid transport; initial 0; Ensembl ENSG00000163581
- SLC22A11: symbol species_17; in Amino acid transport; initial 0; Ensembl ENSG00000168065
- SLC9A3: symbol species_18; in Amino acid transport; initial 0; Ensembl ENSG00000066230
- ATP6V0B: symbol species_19; in default; initial 0; Ensembl ENSG00000117410
- urate [default]: symbol species_20; initial 0; CHEBI:46818
- ABCC4: symbol species_21; in Amino acid transport; initial 0; Ensembl ENSG00000125257
- CO2 [Amino acid transport]: symbol species_22; initial 0; CHEBI:16526
- Amino acids [Amino acid transport]: symbol species_23; initial 0; CHEBI:33709
- H2PO4 -: symbol species_24; in Amino acid transport; initial 0; CHEBI:39745
- HPO4 2- [default]: symbol species_25; initial 0; CHEBI:43474
- SLC4A2: symbol species_26; in Amino acid transport; initial 0; Ensembl ENSG00000164889
- OH- [default]: symbol species_27; initial 0; CHEBI:16234
- organic anion [Amino acid transport]: symbol species_28; initial 0; CHEBI:25696
- TMEM27 [default]: symbol species_29; initial 0; Ensembl ENSG00000147003
- α-ketoglutarate [default]: symbol species_30; initial 0; CHEBI:16810
- Ala [default]: symbol species_31; initial 0; CHEBI:16449
- H+ [default]: symbol species_32; initial 0; CHEBI:15378
- formate [Amino acid transport]: symbol species_33; initial 0; CHEBI:15740
- Glucose [Amino acid transport]: symbol species_34; initial 0; CHEBI:17234
- sulfate [default]: symbol species_35; initial 0; CHEBI:16189
- SLC13A3: symbol species_36; in Amino acid transport; initial 0; Ensembl ENSG00000158296
- H2CO3: symbol species_37; in default; initial 0; CHEBI:28976
- organic anion [default]: symbol species_38; initial 0; CHEBI:25696
- K+ [Amino acid transport]: symbol species_39; initial 0; CHEBI:29103
- SLC7A7: symbol species_40; in default; initial 0; Ensembl ENSG00000155465
- dfd64: symbol species_41; in Amino acid transport; initial 0
- SLC20A2: symbol species_42; in Amino acid transport; initial 0; Ensembl ENSG00000168575
- SLC5A8: symbol species_43; in Amino acid transport; initial 0; Ensembl ENSG00000256870
- AQP1: symbol species_44; in Amino acid transport; initial 0; Ensembl ENSG00000240583
- H+ [Amino acid transport]: symbol species_45; initial 0; CHEBI:15378
- Pro [default]: symbol species_46; initial 0; CHEBI:26271
- sulfate [Amino acid transport]: symbol species_47; initial 0; CHEBI:16189
- K+ [default]: symbol species_48; initial 0; CHEBI:29103
- OH- [Amino acid transport]: symbol species_49; initial 0; CHEBI:16234
- SLC5A5: symbol species_50; in Amino acid transport; initial 0; Ensembl ENSG00000105641
- a0dbd: symbol species_51; in Amino acid transport; initial 0
- b0281: symbol species_52; in Amino acid transport; initial 0
- Cationic amino acids [default]: symbol species_53; initial 0; CHEBI:58942
- Pro [Amino acid transport]: symbol species_54; initial 0; CHEBI:26271
- ATP6V1C1: symbol species_55; in default; initial 0; Ensembl ENSG00000155097
- ATP6V1A: symbol species_56; in default; initial 0; Ensembl ENSG00000114573
- Cationic amino acids [Amino acid transport]: symbol species_57; initial 0; CHEBI:58942
- SLC5A2: symbol species_58; in Amino acid transport; initial 0; Ensembl ENSG00000140675
- CA2: symbol species_59; in Amino acid transport; initial 0; Ensembl ENSG00000104267
- ATP6V1E1: symbol species_60; in default; initial 0; Ensembl ENSG00000131100
- TMEM27 [default]: symbol species_61; initial 0; Ensembl ENSG00000147003
- a750b: symbol species_62; in default; initial 0
- I- [default]: symbol species_63; initial 0; CHEBI:16382
- SLC6A20: symbol species_64; in default; initial 0; Ensembl ENSG00000163817
- SLC22A8: symbol species_65; in Amino acid transport; initial 0; Ensembl ENSG00000149452
- ATP6V1F: symbol species_66; in default; initial 0; Ensembl ENSG00000128524
- H2PO4-: symbol species_67; in default; initial 0; CHEBI:39745
- Gly [default]: symbol species_68; initial 0; CHEBI:15428
- HCO3- [Amino acid transport]: symbol species_69; initial 0; CHEBI:17544
- ATP6V1H: symbol species_70; in default; initial 0; Ensembl ENSG00000047249
- SLC34A1: symbol species_71; in Amino acid transport; initial 0; Ensembl ENSG00000131183
- ABCG2: symbol species_72; in Amino acid transport; initial 0; Ensembl ENSG00000118777
- Cl- [Amino acid transport]: symbol species_73; initial 0; CHEBI:17996
- fae70: symbol species_74; in Amino acid transport; initial 0
- ATP6V0C: symbol species_75; in default; initial 0; Ensembl ENSG00000185883
- Pro [default]: symbol species_76; initial 0; CHEBI:26271
- ATP6V0E1: symbol species_77; in default; initial 0; Ensembl ENSG00000113732
- ATP6V0A4: symbol species_78; in default; initial 0; Ensembl ENSG00000105929
- af121: symbol species_79; in Amino acid transport; initial 0
- SLC7A8: symbol species_80; in default; initial 0; Ensembl ENSG00000092068
- Gly [default]: symbol species_81; initial 0; CHEBI:15428
- hydrogencarbonate: symbol species_82; in default; initial 0; CHEBI:17544
- c236e: symbol species_83; in Amino acid transport; initial 0
- SLC2A1: symbol species_84; in Amino acid transport; initial 0; Ensembl ENSG00000117394
- SLC1A1: symbol species_85; in Amino acid transport; initial 0; Ensembl ENSG00000106688
- SLC6A19: symbol species_86; in default; initial 0; Ensembl ENSG00000174358
- ATP6V1G1: symbol species_87; in default; initial 0; Ensembl ENSG00000136888
- SLC16A10: symbol species_88; in Amino acid transport; initial 0; Ensembl ENSG00000112394
- ATP6V1D: symbol species_89; in default; initial 0; Ensembl ENSG00000100554
- SLC22A6: symbol species_90; in Amino acid transport; initial 0; Ensembl ENSG00000197901
- SLC34A3: symbol species_91; in Amino acid transport; initial 0; Ensembl ENSG00000198569
- organic cation [default]: symbol species_92; initial 0; CHEBI:25697
- Cys [Amino acid transport]: symbol species_93; initial 0; CHEBI:17376
- Lactate [default]: symbol species_94; initial 0; CHEBI:24996
- f534e: symbol species_95; in Amino acid transport; initial 0
- ATP6V1B1: symbol species_96; in default; initial 0; Ensembl ENSG00000116039
- ABCC2: symbol species_97; in Amino acid transport; initial 0; Ensembl ENSG00000023839
- HCO3- [default]: symbol species_98; initial 0; CHEBI:17544
- HPO4 2- [Amino acid transport]: symbol species_99; initial 0; CHEBI:43474
- Cys [default]: symbol species_100; initial 0; CHEBI:17376
- SLC3A2 [default]: symbol species_101; initial 0; Ensembl ENSG00000168003
- CO2 [default]: symbol species_102; initial 0; CHEBI:16526
- Pro [default]: symbol species_103; initial 0; CHEBI:26271
- ABCB1: symbol species_104; in Amino acid transport; initial 0; Ensembl ENSG00000085563
- Anionic amino acids [default]: symbol species_105; initial 0; CHEBI:64898
- CA4: symbol species_106; in Amino acid transport; initial 0; Ensembl ENSG00000167434
- SLC5A1: symbol species_107; in Amino acid transport; initial 0; Ensembl ENSG00000100170
- SLC7A9: symbol species_108; in default; initial 0; Ensembl ENSG00000021488
- SLC22A2: symbol species_109; in Amino acid transport; initial 0; Ensembl ENSG00000112499
- SLC4A4: symbol species_110; in Amino acid transport; initial 0; Ensembl ENSG00000080493
- SLC47A2: symbol species_111; in Amino acid transport; initial 0; Ensembl ENSG00000180638
- SLC36A2: symbol species_112; in Amino acid transport; initial 0; Ensembl ENSG00000186335
- ae6eb: symbol species_113; in Amino acid transport; initial 0
- urate [Amino acid transport]: symbol species_114; initial 0; CHEBI:46818
- FXYD2: symbol species_115; in default; initial 0; Ensembl ENSG00000137731
- SLC26A6: symbol species_116; in Amino acid transport; initial 0; Ensembl ENSG00000225697
- SLC3A2 [default]: symbol species_117; initial 0; Ensembl ENSG00000168003
- SLC47A1: symbol species_118; in Amino acid transport; initial 0; Ensembl ENSG00000142494
- TMEM27 [default]: symbol species_119; initial 0; Ensembl ENSG00000147003
- SLC12A4: symbol species_120; in Amino acid transport; initial 0; Ensembl ENSG00000124067
- Ala [default]: symbol species_121; initial 0; CHEBI:16449
- oxalate(2−) [Amino acid transport]: symbol species_122; initial 0; CHEBI:30623
- SLC22A7: symbol species_123; in Amino acid transport; initial 0; Ensembl ENSG00000137204
- SLC3A1: symbol species_124; in default; initial 0; Ensembl ENSG00000138079
- formate [default]: symbol species_125; initial 0; CHEBI:15740
- Anionic amino acids [Amino acid transport]: symbol species_126; initial 0; CHEBI:64898
- SLC6A18: symbol species_127; in default; initial 0; Ensembl ENSG00000164363

Reactions
1. d0b29 (biochemical reaction): Na+ [default] => Na+ [Amino acid transport]
2. d8627 (biochemical reaction): Glucose [default] => Glucose [Amino acid transport]
3. eabc0 (biochemical reaction): α-ketoglutarate [Amino acid transport] => α-ketoglutarate [default]
4. efbd6 (biochemical reaction): organic cation [default] => organic cation [Amino acid transport]
5. d37f4 (biochemical reaction): organic anion [Amino acid transport] => organic anion [default]
6. f35ca (biochemical reaction): H2O [Amino acid transport] + CO2 [Amino acid transport] => H+ [Amino acid transport] + HCO3- [Amino acid transport]
   catalyst: CA2
7. aa620 (biochemical reaction): Cl- [default] => Cl- [Amino acid transport]
8. c9a4e (biochemical reaction): Na+ [Amino acid transport] => Na+ [default]
9. ef90c (biochemical reaction): H+ [default] => H+ [Amino acid transport]
10. daacd (catalysis): CO2 [Amino acid transport] => CO2 [default]
11. b461b (biochemical reaction): I- [default] => I- [Amino acid transport]
12. cbf54 (biochemical reaction): HPO4 2- [default] => HPO4 2- [Amino acid transport]
13. ae5f9 (biochemical reaction): K+ [Amino acid transport] => K+ [default]
14. a3976 (biochemical reaction): sulfate [Amino acid transport] => sulfate [default]
15. f84c1 (biochemical reaction): H2CO3 => H2O [default] + CO2 [default]
   catalyst: CA4
16. a4f49 (biochemical reaction): Na+ [default] => Na+ [Amino acid transport]
17. a3ecb (biochemical reaction): urate [default] => urate [Amino acid transport]
18. cd7b5 (biochemical reaction): K+ [default] => K+ [Amino acid transport]
19. b68a9 (biochemical reaction): organic cation [Amino acid transport] => organic cation [default]
20. af6cd (biochemical reaction): α-ketoglutarate [Amino acid transport] => α-ketoglutarate [default]
21. f2d37 (biochemical reaction): oxalate(2−) [Amino acid transport] => oxalate(2−) [default]
22. f4898 (biochemical reaction): Cationic amino acids [Amino acid transport] => Cationic amino acids [default]
23. d561f (biochemical reaction): Glucose [default] => Glucose [Amino acid transport]
24. e9229 (biochemical reaction): organic cation [Amino acid transport] => organic cation [default]
25. c3801 (biochemical reaction): Amino acids [default] => Amino acids [Amino acid transport]
26. b22fb (biochemical reaction): H+ [Amino acid transport] => H+ [default]
27. bd2ff (biochemical reaction): Na+ [Amino acid transport] => Na+ [default]
28. b3c71 (biochemical reaction): organic anion [default] => organic anion [Amino acid transport]
29. de112 (biochemical reaction): Glucose [Amino acid transport] => Glucose [default]
30. d6d0a (biochemical reaction): Na+ [default] => Na+ [Amino acid transport]
31. e6a22 (biochemical reaction): Glucose [Amino acid transport] => Glucose [default]
32. a6856 (biochemical reaction): Na+ [default] => Na+ [Amino acid transport]
33. e30eb (biochemical reaction): organic anion [Amino acid transport] => organic anion [default]
34. fe8dc (biochemical reaction): H+ [Amino acid transport] => H+ [default]
35. cf8b0 (biochemical reaction): Pro [default] (species_76) => Pro [Amino acid transport]
36. cdef3 (biochemical reaction): Amino acids [default] <=> Amino acids [Amino acid transport]
37. e6b23 (biochemical reaction): H2PO4- => H2PO4 -
38. ab19e (biochemical reaction): organic anion [default] => organic anion [Amino acid transport]
39. d0e96 (biochemical reaction): H+ [default] => H+ [Amino acid transport]
40. ced15 (biochemical reaction): HCO3- [Amino acid transport] => hydrogencarbonate
41. b4e4d (biochemical reaction): organic anion [default] => organic anion [Amino acid transport]
42. c6794 (biochemical reaction): α-ketoglutarate [Amino acid transport] => α-ketoglutarate [default]
43. bf364 (biochemical reaction): Cationic amino acids [default] => Cationic amino acids [Amino acid transport]
44. bb7cb (biochemical reaction): Na+ [default] => Na+ [Amino acid transport]
45. bf9d0 (biochemical reaction): Lactate [default] => Lactate [Amino acid transport]
46. fca60 (biochemical reaction): HCO3- [Amino acid transport] => HCO3- [default]
47. fb4a8 (biochemical reaction): Amino acids [default] <=> Amino acids [Amino acid transport]
48. f4159 (biochemical reaction): OH- [Amino acid transport] => OH- [default]
49. ac6e3 (biochemical reaction): formate [Amino acid transport] => formate [default]
50. b7313 (biochemical reaction): HPO4 2- [default] + H+ [default] => H2PO4-
51. a3748 (biochemical reaction): Na+ [default] => Na+ [Amino acid transport]
52. d53d0 (biochemical reaction): Na+ [default] => Na+ [Amino acid transport]
53. acc39 (biochemical reaction): hydrogencarbonate + H+ [default] => H2CO3
54. f28a0 (biochemical reaction): organic cation [Amino acid transport] => organic cation [default]
55. c4c7a (biochemical reaction): Na+ [default] => Na+ [Amino acid transport]
56. d00cd (biochemical reaction): Cl- [default] => Cl- [Amino acid transport]
57. d796d (catalysis): CO2 [default] => CO2 [Amino acid transport]
58. efa06 (biochemical reaction): organic anion [Amino acid transport] => organic anion [default]
59. dd116 (biochemical reaction): Amino acids [default] => Amino acids [Amino acid transport]
60. ea90d (biochemical reaction): Na+ [default] => Na+ [Amino acid transport]
61. d355d (catalysis): H2O [default] => H2O [Amino acid transport]
62. f1732 (biochemical reaction): HPO4 2- [default] => HPO4 2- [Amino acid transport]
63. b6580 (biochemical reaction): Anionic amino acids [default] => Anionic amino acids [Amino acid transport]
64. ed301 (biochemical reaction): Cl- [Amino acid transport] => Cl- [default]
65. ddcc2 (biochemical reaction): K+ [Amino acid transport] => K+ [default]
66. acdbc (biochemical reaction): α-ketoglutarate [Amino acid transport] => α-ketoglutarate [default]
67. d15fa (biochemical reaction): HCO3- [Amino acid transport] => hydrogencarbonate
68. eb27c (biochemical reaction): Na+ [default] => Na+ [Amino acid transport]
69. a1e1e (catalysis): H2O [Amino acid transport] => H2O [default]
70. dc40b (biochemical reaction): Na+ [default] => Na+ [Amino acid transport]
71. f4129 (biochemical reaction): a750b => c236e
72. a19e2 (biochemical reaction): Na+ [default] => Na+ [Amino acid transport]
73. ab57a (biochemical reaction): H+ [default] => H+ [Amino acid transport]
74. ac99f (biochemical reaction): Amino acids [Amino acid transport] => Amino acids [default]
75. eccb0 (biochemical reaction): H+ [default] => H+ [Amino acid transport]
76. cd77d (biochemical reaction): Cys [default] => Cys [Amino acid transport]
77. fc5f9 (biochemical reaction): α-ketoglutarate [default] => α-ketoglutarate [Amino acid transport]
78. c553d (biochemical reaction): Na+ [default] => Na+ [Amino acid transport]
79. b4a3b (biochemical reaction): Na+ [default] => Na+ [Amino acid transport]
80. f9f6f (biochemical reaction): Na+ [default] => Na+ [Amino acid transport]